# Pdpk1, 3-phosphoinositide dependent protein kinase-1 (Rattus norvegicus)

Lipid-related gene in the LIPID MAPS Proteome Database (LMP012767). Gene ID 81745. UniProt O55173.

Alternate names: 3-phosphoinositide-dependent protein kinase 1; pkB kinase; protein kinase B kinase;
Map Location: 10q12
EC Number: 2.7.11.1
Summary: may catalyze the phosphorylation and activation of protein kinase B [RGD, Feb 2006]
Catalytic Activity: ATP + a protein = ADP + a phosphoprotein.
Enzyme Regulation: Homodimerization regulates its activity by maintaining the kinase in an autoinhibitory conformation. NPRL2 down-regulates its activity by interfering with tyrosine phosphorylation at the Tyr-9, Tyr-376 and Tyr-379 residues. The 14-3-3 protein YWHAQ acts as a negative regulator by association with the residues surrounding the Ser-244 residue. STRAP positively regulates its activity by enhancing its autophosphorylation and by stimulating its dissociation from YWHAQ. SMAD2, SMAD3, SMAD4 and SMAD7 also positively regulate its activity by stimulating its dissociation from YWHAQ. Activated by phosphorylation on Tyr-9, Tyr-376 and Tyr-379 by INSR in response to insulin (By similarity)
Function: Serine/threonine kinase which acts as a master kinase, phosphorylating and activating a subgroup of the AGC family of protein kinases. Its targets include: protein kinase B (PKB/AKT1, PKB/AKT2, PKB/AKT3), p70 ribosomal protein S6 kinase (RPS6KB1), p90 ribosomal protein S6 kinase (RPS6KA1, RPS6KA2 and RPS6KA3), cyclic AMP-dependent protein kinase (PRKACA), protein kinase C (PRKCD and PRKCZ), serum and glucocorticoid-inducible kinase (SGK1, SGK2 and SGK3), p21-activated kinase-1 (PAK1), protein kinase PKN (PKN1 and PKN2). Plays a central role in the transduction of signals from insulin by providing the activating phosphorylation to PKB/AKT1, thus propagating the signal to downstream targets controlling cell proliferation and survival, as well as glucose and amino acid uptake and storage. Negatively regulates the TGF-beta-induced signaling by: modulating the association of SMAD3 and SMAD7 with TGF-beta receptor, phosphorylating SMAD2, SMAD3, SMAD4 and SMAD7, preventing the nuclear translocation of SMAD3 and SMAD4 and the translocation of SMAD7 from the nucleus to the cytoplasm in response to TGF-beta. Activates PPARG transcriptional activity and promotes adipocyte differentiation. Activates the NF-kappa-B pathway via phosphorylation of IKKB. The tyrosine phosphorylated form is crucial for the regulation of focal adhesions by angiotensin II. Controls proliferation, survival, and growth of developing pancreatic cells. Participates in the regulation of Ca(2+) entry and Ca(2+)-activated K(+) channels of mast cells. Essential for the motility of vascular endothelial cells (ECs) and is involved in the regulation of their chemotaxis. Plays a critical role in cardiac homeostasis by serving as a dual effector for cell survival and beta-adrenergic response. Plays an important role during thymocyte development by regulating the expression of key nutrient receptors on the surface of pre-T cells and mediating Notch-induced cell growth and proliferative responses. Provides negative feedback inhibition to toll-like receptor-mediated NF- kappa-B activation in macrophages (By similarity)
Ptm: Monoubiquitinated in the kinase domain, deubiquitinated by USP4
Ptm: Phosphorylation on Ser-244 in the activation loop is required for full activity. PDPK1 itself can autophosphorylate Ser-244, leading to its own activation. Autophosphorylation is inhibited by the apoptotic C-terminus cleavage product of PKN2. Tyr-9 phosphorylation is critical for stabilization of both PDPK1 and the PDPK1/SRC complex via HSP90-mediated protection of PDPK1 degradation. Angiotensin II stimulates the tyrosine phosphorylation of PDPK1 in vascular smooth muscle in a calcium- and SRC-dependent manner. Phosphorylated on Tyr-9, Tyr-376 and Tyr-379 by INSR in response to insulin. Palmitate negatively regulates autophosphorylation at Ser-244 and palmitate-induced phosphorylation at Ser-532 and Ser-504 by PKC/PRKCQ negatively regulates its ability to phosphorylate PKB/AKT1. Phosphorylation at Thr-357 by MELK partially inhibits kinase activity, the inhibition is cooperatively enhanced by phosphorylation at Ser-397 and Ser-401 by MAP3K5 (By similarity)
Similarity: Belongs to the protein kinase superfamily. AGC Ser/Thr protein kinase family. PDPK1 subfamily
Similarity: Contains 1 PH domain
Similarity: Contains 1 protein kinase domain
Subcellular Location: Cytoplasm . Nucleus {ECO:0000250}. Cell membrane ; Peripheral membrane protein . Cell junction, focal adhesion . Note=Tyrosine phosphorylation seems to occur only at the cell membrane. Translocates to the cell membrane following insulin stimulation by a mechanism that involves binding to GRB14 and INSR. SRC and HSP90 promote its localization to the cell membrane. Its nuclear localization is dependent on its association with PTPN6 and its phosphorylation at Ser-396. Restricted to the nucleus in neuronal cells while in non-neuronal cells it is found in the cytoplasm. The Ser-244 phosphorylated form is distributed along the perinuclear region in neuronal cells while in non- neuronal cells it is found in both the nucleus and the cytoplasm. IGF1 transiently increases phosphorylation at Ser-244 of neuronal PDPK1, resulting in its translocation to other cellular compartments. The tyrosine-phosphorylated form colocalizes with PTK2B in focal adhesions after angiotensin II stimulation (By similarity)
Subunit: Homodimer in its autoinhibited state. Active as monomer. Interacts with NPRL2, PPARG, PAK1, PTK2B, GRB14, PKN1 (via C- terminus), STRAP and IKKB. The Tyr-9 phosphorylated form interacts with SRC, RASA1 and CRK (via their SH2 domains). Interacts with SGK3 in a phosphorylation-dependent manner. The tyrosine- phosphorylated form interacts with PTPN6. The Ser-244 phosphorylated form interacts with YWHAH and YWHAQ. Binds INSR in response to insulin. Interacts (via PH domain) with SMAD3, SMAD4 and SMAD7 (By similarity). Interacts with PKN2; the interaction stimulates PDPK1 autophosphorylation, its PI(3,4,5)P3-dependent kinase activity toward 'Ser-473' of AKT1 but also activates its kinase activity toward PRKCD and PRKCZ. {ECO:0000250, ECO:0000269 PubMed:11781095}.
KEGG pathways: AMPK signaling pathway; Aldosterone-regulated sodium reabsorption; Endometrial cancer; Fc epsilon RI signaling pathway; Focal adhesion; FoxO signaling pathway; Hepatitis C; Insulin signaling pathway; Neurotrophin signaling pathway; Non-small cell lung cancer; PI3K-Akt signaling pathway; PPAR signaling pathway; Prostate cancer; Proteoglycans in cancer; T cell receptor signaling pathway; Thyroid hormone signaling pathway; Toxoplasmosis; mTOR signaling pathway
Reactome pathways: Activation of NMDA receptor upon glutamate binding and postsynaptic events; Activation of PKB; Adaptive Immune System; CD28 co-stimulation; CD28 dependent PI3K/Akt signaling; CREB phosphorylation through the activation of Ras; CTLA4 inhibitory signaling; Constitutive PI3K/AKT Signaling in Cancer; Costimulation by the CD28 family; DAP12 interactions; DAP12 signaling; Disease; Downstream TCR signaling; Downstream signal transduction; Downstream signaling events of B Cell Receptor (BCR); Downstream signaling of activated FGFR; FCERI mediated NF-kB activation; Fc epsilon receptor (FCERI) signaling; G beta:gamma signalling through PI3Kgamma; G-protein beta:gamma signalling; GAB1 signalosome; GPCR downstream signaling; GPVI-mediated activation cascade; Hemostasis; IGF1R signaling cascade; IRS-mediated signalling; IRS-related events; IRS-related events triggered by IGF1R; Immune System; Innate Immune System; Insulin receptor signalling cascade; Integrin alphaIIb beta3 signaling; NGF signalling via TRKA from the plasma membrane; Neuronal System; Neurotransmitter Receptor Binding And Downstream Transmission In The Postsynaptic Cell; PI-3K cascade; PI3K Cascade; PI3K events in ERBB2 signaling; PI3K events in ERBB4 signaling; PI3K/AKT Signaling in Cancer; PI3K/AKT activation; PIP3 activates AKT signaling; Platelet Aggregation (Plug Formation); Platelet activation, signaling and aggregation; Post NMDA receptor activation events; RSK activation; Role of LAT2/NTAL/LAB on calcium mobilization; Signal Transduction; Signaling by EGFR; Signaling by EGFR in Cancer; Signaling by ERBB2; Signaling by ERBB4; Signaling by FGFR; Signaling by FGFR in disease; Signaling by GPCR; Signaling by Insulin receptor; Signaling by PDGF; Signaling by SCF-KIT; Signaling by Type 1 Insulin-like Growth Factor 1 Receptor (IGF1R); Signaling by VEGF; Signaling by the B Cell Receptor (BCR); Signalling by NGF; TCR signaling; Transmission across Chemical Synapses; VEGFA-VEGFR2 Pathway; VEGFR2 mediated cell proliferation; VEGFR2 mediated vascular permeability
GO function: 3-phosphoinositide-dependent protein kinase activity (IDA); ATP binding (IEA); insulin receptor binding (IDA); phospholipase activator activity (IEA); protein kinase binding (IDA)
GO process: activation of protein kinase B activity (IEA); calcium-mediated signaling (IEA); cell migration (IEA); cellular response to epidermal growth factor stimulus (IEA); cellular response to insulin stimulus (IEA); epidermal growth factor receptor signaling pathway (IEA); extrinsic apoptotic signaling pathway (IEA); focal adhesion assembly (IMP); hyperosmotic response (IEA); negative regulation of cardiac muscle cell apoptotic process (IEA); negative regulation of protein kinase activity (IEA); negative regulation of toll-like receptor signaling pathway (IEA); negative regulation of transforming growth factor beta receptor signaling pathway (IEA); peptidyl-threonine phosphorylation (IEA); positive regulation of establishment of protein localization to plasma membrane (IEA); positive regulation of phospholipase activity (IEA); positive regulation of release of sequestered calcium ion into cytosol (IEA); regulation of I-kappaB kinase/NF-kappaB signaling (IEA); regulation of endothelial cell migration (IEA); regulation of mast cell degranulation (IEA); regulation of transcription, DNA-templated (IEA); transcription, DNA-templated (IEA); type B pancreatic cell development (IEA)
GO component: cell junction (IEA); cell projection (IEA); cytoplasmic membrane-bounded vesicle (IEA); cytosol (IDA); nucleus (IEA); plasma membrane (IDA)
Domains: Pleckstrin homology-like domain; Protein kinase domain; Protein kinase, ATP binding site; Protein kinase-like domain; Serine/threonine-protein kinase, active site; Serine/threonine/dual specificity protein kinase, catalytic domain